EPN2: pathway-derived functional interactions
Reactome functional interaction network. Organism: Homo sapiens.

EPN2 inhibits (-) [inhibition, same complex, shared input] AAK1, AP2A1, AP2A2, AP2B1, AP2M1, AP2S1, CLTA, CLTB, CLTC, CLTCL1, FCHO1, FCHO2, ITSN1, NECAP1, REPS1, SGIP1.
EPN2 inhibits (-) [inhibition] ADRB2, ARRB1, ARRB2, AVP, AVPR2, CHRM2, DVL2, FZD4, WNT5A.
EPN2 is functionally linked, without direction, to [same complex, same reaction, shared input] EPS15.
EPN2 is functionally linked, without direction, to [same complex, shared input] ACTR2, ACTR3, AMPH, AREG, ARPC1A, ARPC2, ARPC3, ARPC4, ARPC5, BIN1, BTC, CBL, CTTN, DNAJC6, DNM2, EGF, EGFR, EPGN, EPN1, EPS15L1, EREG, FNBP1, FNBP1L, GAK, GAPVD1, GRB2, HBEGF, HGS, HIP1, HIP1R, HSPA8, OCRL, PACSIN2, PIK3C2A, RAB5A, REPS2, RPS27A, SH3GL2, SH3KBP1, SNX9, STAM, STAM2, SYNJ1, SYNJ2, TGFA, TRIP10, UBA52, UBB, UBC, UBQLN2, WASL.